Operon: sapABCDF
Species: Escherichia coli K-12 MG1655
Database: RegulonDB 14.5
Location: 1351828-1357110, reverse strand
Promoter sequences: the transcription start is the capital letter

Genes in order:
1. sapA (b1294): ABC transporter periplasmic binding protein SapA
2. sapB (b1293): ABC transporter membrane subunit SapB
3. sapC (b1292): ABC transporter membrane protein SapC
4. sapD (b1291): ABC transporter ATP binding protein SapD
5. sapF (b1290): ABC transporter ATP binding protein SapF

Transcription units:
- sapA, sapB, sapC, sapD, sapF. Weak evidence.
